Biotin biosynthesis in Methanococcus aeolicus (strain ATCC BAA-1280 / DSM 17508 / OCM 812 / Nankai-3)

Class: Cofactor biosynthesis

Member: Putative 8-amino-7-oxononanoate synthase, gene bioF (Maeo_1419), UniProt A6UWX3, EC 2.3.1.47
  6-carboxyhexanoyl-[ACP] + L-alanine + H(+) = (8S)-8-amino-7-oxononanoate + holo-[ACP] + CO2 [RHEA:42288]
  Cofactors: pyridoxal 5'-phosphate
  Function: Catalyzes the decarboxylative condensation of pimeloyl-[acyl-carrier protein] and L-alanine to produce 8-amino-7-oxononanoate (AON), [acyl-carrier protein], and carbon dioxide.

Sub-pathway: biotin from 7,8-diaminononanoate
Step 1 of 2: ATP-dependent dethiobiotin synthetase BioD, gene bioD (Maeo_0883), UniProt A6UVE3, EC 6.3.3.3
  (7R,8S)-7,8-diammoniononanoate + CO2 + ATP = (4R,5S)-dethiobiotin + ADP + phosphate + 3 H(+) [RHEA:15805]
  Cofactors: Mg(2+)
  Location: Cytoplasm
  Function: Catalyzes a mechanistically unusual reaction, the ATP-dependent insertion of CO2 between the N7 and N8 nitrogen atoms of 7,8-diaminopelargonic acid (DAPA, also called 7,8-diammoniononanoate) to form a ureido ring.
  Evidence for the pathway: by sequence model
Step 2 of 2: Biotin synthase, gene bioB (Maeo_0183), UniProt A6UTF3, EC 2.8.1.6
  (4R,5S)-dethiobiotin + (sulfur carrier)-SH + 2 reduced [2Fe-2S]-[ferredoxin] + 2 S-adenosyl-L-methionine = (sulfur carrier)-H + biotin + 2 5'-deoxyadenosine + 2 L-methionine + 2 oxidized [2Fe-2S]-[ferredoxin] [RHEA:22060]
  Cofactors: [4Fe-4S] cluster, [2Fe-2S] cluster
  Function: Catalyzes the conversion of dethiobiotin (DTB) to biotin by the insertion of a sulfur atom into dethiobiotin via a radical-based mechanism.
  Evidence for the pathway: by sequence model
